Smith2013 - Regulation of Insulin Signalling by Oxidative Stress (BioModels BIOMD0000000474) (part 5 of 8)

Organism: Rattus
Publication: PMID 23705851
Annotated as: GO:1900407, GO:0008286, DOID:9351

Smith2013 - Regulation of Insulin Signalling by Oxidative Stress
The model describes insulin signalling (in rodent adipocytes), which includes in addition to the core pathway, the transcriptional feedback through the Forkhead box type O (FOXO) transcription factor and interaction with oxidative stress.
This model is described in the article:
Computational modelling of the regulation of Insulin signalling by oxidative stress.
Smith GR, Shanley DP.
BMC Syst Biol. 2013 May 24;7:41.
Abstract:
BACKGROUND: Existing models of insulin signalling focus on short term dynamics, rather than the longer term dynamics necessary to understand many physiologically relevant behaviours. We have developed a model of insulin signalling in rodent adipocytes that includes both transcriptional feedback through the Forkhead box type O (FOXO) transcription factor, and interaction with oxidative stress, in addition to the core pathway. In the model Reactive Oxygen Species are both generated endogenously and can be applied externally. They regulate signalling though inhibition of phosphatases and induction of the activity of Stress Activated Protein Kinases, which themselves modulate feedbacks to insulin signalling and FOXO.
RESULTS: Insulin and oxidative stress combined produce a lower degree of activation of insulin signalling than insulin alone. Fasting (nutrient withdrawal) and weak oxidative stress upregulate antioxidant defences while stronger oxidative stress leads to a short term activation of insulin signalling but if prolonged can have other effects including degradation of the insulin receptor substrate (IRS1) and FOXO. At high insulin the protective effect of moderate oxidative stress may disappear.
CONCLUSION: Our model is consistent with a wide range of experimental data, some of which is difficult to explain. Oxidative stress can have effects that are both up- and down-regulatory on insulin signalling. Our model therefore shows the complexity of the interaction between the two pathways and highlights the need for such integrated computational models to give insight into the dysregulation of insulin signalling along with more data at the individual level.A complete SBML model file can be downloaded from BIOMODELS (https://www.ebi.ac.uk/biomodels-main) with unique identifier MODEL1212210000.Other files and scripts are available as additional files with this journal article and can be downloaded from https://github.com/graham1034/Smith2012_insulin_signalling.

274. conversion of nucleus_Foxo1_Pa1_Pd0_Pe0_pUb1 to nucleus_Foxo1_Pa1_Pd0_Pe1_pUb1 by JNK_P: nucleus_Foxo1_Pa1_Pd0_Pe0_pUb1 [nucleus] => nucleus_Foxo1_Pa1_Pd0_Pe1_pUb1 [nucleus]
   modifiers: JNK_P [cytoplasm] (raises the rate), nucleus_Foxo1_Pa1_Pd0_Pe0_pUb1 [nucleus]
   rate = nucleus * function_274(JNK_P, by_jnk_phos_factor, cytoplasm, kkin, nucleus, nucleus_Foxo1_Pa1_Pd0_Pe0_pUb1)
   with kkin = 5e-05
275. conversion of dnabound_Foxo1_Pa1_Pd0_Pe0_pUb1 to dnabound_Foxo1_Pa1_Pd0_Pe1_pUb1 by JNK_P: dnabound_Foxo1_Pa1_Pd0_Pe0_pUb1 [dnabound] => dnabound_Foxo1_Pa1_Pd0_Pe1_pUb1 [dnabound]
   modifiers: JNK_P [cytoplasm] (raises the rate), dnabound_Foxo1_Pa1_Pd0_Pe0_pUb1 [dnabound]
   rate = dnabound * function_275(JNK_P, by_jnk_phos_factor, cytoplasm, dnabound, dnabound_Foxo1_Pa1_Pd0_Pe0_pUb1, kkin)
   with kkin = 5e-05
276. conversion of cytoplasm_Foxo1_Pa1_Pd0_Pe1_pUb0 to cytoplasm_Foxo1_Pa1_Pd0_Pe0_pUb0 by PP2A: cytoplasm_Foxo1_Pa1_Pd0_Pe1_pUb0 [cytoplasm] => cytoplasm_Foxo1_Pa1_Pd0_Pe0_pUb0 [cytoplasm]
   modifiers: PP2A [cytoplasm] (raises the rate), cytoplasm_Foxo1_Pa1_Pd0_Pe1_pUb0 [cytoplasm]
   rate = cytoplasm * function_276(PP2A, cytoplasm, cytoplasm_Foxo1_Pa1_Pd0_Pe1_pUb0, kdephos)
   with kdephos = 1e-06
277. conversion of nucleus_Foxo1_Pa1_Pd0_Pe1_pUb0 to nucleus_Foxo1_Pa1_Pd0_Pe0_pUb0 by PP2A: nucleus_Foxo1_Pa1_Pd0_Pe1_pUb0 [nucleus] => nucleus_Foxo1_Pa1_Pd0_Pe0_pUb0 [nucleus]
   modifiers: PP2A [cytoplasm] (raises the rate), nucleus_Foxo1_Pa1_Pd0_Pe1_pUb0 [nucleus]
   rate = nucleus * function_277(PP2A, cytoplasm, kdephos, nucleus, nucleus_Foxo1_Pa1_Pd0_Pe1_pUb0)
   with kdephos = 1e-06
278. conversion of dnabound_Foxo1_Pa1_Pd0_Pe1_pUb0 to dnabound_Foxo1_Pa1_Pd0_Pe0_pUb0 by PP2A: dnabound_Foxo1_Pa1_Pd0_Pe1_pUb0 [dnabound] => dnabound_Foxo1_Pa1_Pd0_Pe0_pUb0 [dnabound]
   modifiers: PP2A [cytoplasm] (raises the rate), dnabound_Foxo1_Pa1_Pd0_Pe1_pUb0 [dnabound]
   rate = dnabound * function_278(PP2A, cytoplasm, dnabound, dnabound_Foxo1_Pa1_Pd0_Pe1_pUb0, kdephos)
   with kdephos = 1e-06
279. conversion of cytoplasm_Foxo1_Pa1_Pd0_Pe1_pUb1 to cytoplasm_Foxo1_Pa1_Pd0_Pe0_pUb1 by PP2A: cytoplasm_Foxo1_Pa1_Pd0_Pe1_pUb1 [cytoplasm] => cytoplasm_Foxo1_Pa1_Pd0_Pe0_pUb1 [cytoplasm]
   modifiers: PP2A [cytoplasm] (raises the rate), cytoplasm_Foxo1_Pa1_Pd0_Pe1_pUb1 [cytoplasm]
   rate = cytoplasm * function_279(PP2A, cytoplasm, cytoplasm_Foxo1_Pa1_Pd0_Pe1_pUb1, kdephos)
   with kdephos = 1e-06
280. conversion of nucleus_Foxo1_Pa1_Pd0_Pe1_pUb1 to nucleus_Foxo1_Pa1_Pd0_Pe0_pUb1 by PP2A: nucleus_Foxo1_Pa1_Pd0_Pe1_pUb1 [nucleus] => nucleus_Foxo1_Pa1_Pd0_Pe0_pUb1 [nucleus]
   modifiers: PP2A [cytoplasm] (raises the rate), nucleus_Foxo1_Pa1_Pd0_Pe1_pUb1 [nucleus]
   rate = nucleus * function_280(PP2A, cytoplasm, kdephos, nucleus, nucleus_Foxo1_Pa1_Pd0_Pe1_pUb1)
   with kdephos = 1e-06
281. conversion of dnabound_Foxo1_Pa1_Pd0_Pe1_pUb1 to dnabound_Foxo1_Pa1_Pd0_Pe0_pUb1 by PP2A: dnabound_Foxo1_Pa1_Pd0_Pe1_pUb1 [dnabound] => dnabound_Foxo1_Pa1_Pd0_Pe0_pUb1 [dnabound]
   modifiers: PP2A [cytoplasm] (raises the rate), dnabound_Foxo1_Pa1_Pd0_Pe1_pUb1 [dnabound]
   rate = dnabound * function_281(PP2A, cytoplasm, dnabound, dnabound_Foxo1_Pa1_Pd0_Pe1_pUb1, kdephos)
   with kdephos = 1e-06
282. conversion of cytoplasm_Foxo1_Pa1_Pd1_Pe0_pUb0 to cytoplasm_Foxo1_Pa1_Pd1_Pe1_pUb0 by JNK_P: cytoplasm_Foxo1_Pa1_Pd1_Pe0_pUb0 [cytoplasm] => cytoplasm_Foxo1_Pa1_Pd1_Pe1_pUb0 [cytoplasm]
   modifiers: JNK_P [cytoplasm] (raises the rate), cytoplasm_Foxo1_Pa1_Pd1_Pe0_pUb0 [cytoplasm]
   rate = cytoplasm * function_282(JNK_P, by_jnk_phos_factor, cytoplasm, cytoplasm_Foxo1_Pa1_Pd1_Pe0_pUb0, kkin)
   with kkin = 5e-05
283. conversion of nucleus_Foxo1_Pa1_Pd1_Pe0_pUb0 to nucleus_Foxo1_Pa1_Pd1_Pe1_pUb0 by JNK_P: nucleus_Foxo1_Pa1_Pd1_Pe0_pUb0 [nucleus] => nucleus_Foxo1_Pa1_Pd1_Pe1_pUb0 [nucleus]
   modifiers: JNK_P [cytoplasm] (raises the rate), nucleus_Foxo1_Pa1_Pd1_Pe0_pUb0 [nucleus]
   rate = nucleus * function_283(JNK_P, by_jnk_phos_factor, cytoplasm, kkin, nucleus, nucleus_Foxo1_Pa1_Pd1_Pe0_pUb0)
   with kkin = 5e-05
284. conversion of dnabound_Foxo1_Pa1_Pd1_Pe0_pUb0 to dnabound_Foxo1_Pa1_Pd1_Pe1_pUb0 by JNK_P: dnabound_Foxo1_Pa1_Pd1_Pe0_pUb0 [dnabound] => dnabound_Foxo1_Pa1_Pd1_Pe1_pUb0 [dnabound]
   modifiers: JNK_P [cytoplasm] (raises the rate), dnabound_Foxo1_Pa1_Pd1_Pe0_pUb0 [dnabound]
   rate = dnabound * function_284(JNK_P, by_jnk_phos_factor, cytoplasm, dnabound, dnabound_Foxo1_Pa1_Pd1_Pe0_pUb0, kkin)
   with kkin = 5e-05
285. conversion of cytoplasm_Foxo1_Pa1_Pd1_Pe0_pUb1 to cytoplasm_Foxo1_Pa1_Pd1_Pe1_pUb1 by JNK_P: cytoplasm_Foxo1_Pa1_Pd1_Pe0_pUb1 [cytoplasm] => cytoplasm_Foxo1_Pa1_Pd1_Pe1_pUb1 [cytoplasm]
   modifiers: JNK_P [cytoplasm] (raises the rate), cytoplasm_Foxo1_Pa1_Pd1_Pe0_pUb1 [cytoplasm]
   rate = cytoplasm * function_285(JNK_P, by_jnk_phos_factor, cytoplasm, cytoplasm_Foxo1_Pa1_Pd1_Pe0_pUb1, kkin)
   with kkin = 5e-05
286. conversion of nucleus_Foxo1_Pa1_Pd1_Pe0_pUb1 to nucleus_Foxo1_Pa1_Pd1_Pe1_pUb1 by JNK_P: nucleus_Foxo1_Pa1_Pd1_Pe0_pUb1 [nucleus] => nucleus_Foxo1_Pa1_Pd1_Pe1_pUb1 [nucleus]
   modifiers: JNK_P [cytoplasm] (raises the rate), nucleus_Foxo1_Pa1_Pd1_Pe0_pUb1 [nucleus]
   rate = nucleus * function_286(JNK_P, by_jnk_phos_factor, cytoplasm, kkin, nucleus, nucleus_Foxo1_Pa1_Pd1_Pe0_pUb1)
   with kkin = 5e-05
287. conversion of dnabound_Foxo1_Pa1_Pd1_Pe0_pUb1 to dnabound_Foxo1_Pa1_Pd1_Pe1_pUb1 by JNK_P: dnabound_Foxo1_Pa1_Pd1_Pe0_pUb1 [dnabound] => dnabound_Foxo1_Pa1_Pd1_Pe1_pUb1 [dnabound]
   modifiers: JNK_P [cytoplasm] (raises the rate), dnabound_Foxo1_Pa1_Pd1_Pe0_pUb1 [dnabound]
   rate = dnabound * function_287(JNK_P, by_jnk_phos_factor, cytoplasm, dnabound, dnabound_Foxo1_Pa1_Pd1_Pe0_pUb1, kkin)
   with kkin = 5e-05
288. conversion of cytoplasm_Foxo1_Pa1_Pd1_Pe1_pUb0 to cytoplasm_Foxo1_Pa1_Pd1_Pe0_pUb0 by PP2A: cytoplasm_Foxo1_Pa1_Pd1_Pe1_pUb0 [cytoplasm] => cytoplasm_Foxo1_Pa1_Pd1_Pe0_pUb0 [cytoplasm]
   modifiers: PP2A [cytoplasm] (raises the rate), cytoplasm_Foxo1_Pa1_Pd1_Pe1_pUb0 [cytoplasm]
   rate = cytoplasm * function_288(PP2A, cytoplasm, cytoplasm_Foxo1_Pa1_Pd1_Pe1_pUb0, kdephos)
   with kdephos = 1e-06
289. conversion of nucleus_Foxo1_Pa1_Pd1_Pe1_pUb0 to nucleus_Foxo1_Pa1_Pd1_Pe0_pUb0 by PP2A: nucleus_Foxo1_Pa1_Pd1_Pe1_pUb0 [nucleus] => nucleus_Foxo1_Pa1_Pd1_Pe0_pUb0 [nucleus]
   modifiers: PP2A [cytoplasm] (raises the rate), nucleus_Foxo1_Pa1_Pd1_Pe1_pUb0 [nucleus]
   rate = nucleus * function_289(PP2A, cytoplasm, kdephos, nucleus, nucleus_Foxo1_Pa1_Pd1_Pe1_pUb0)
   with kdephos = 1e-06
290. conversion of dnabound_Foxo1_Pa1_Pd1_Pe1_pUb0 to dnabound_Foxo1_Pa1_Pd1_Pe0_pUb0 by PP2A: dnabound_Foxo1_Pa1_Pd1_Pe1_pUb0 [dnabound] => dnabound_Foxo1_Pa1_Pd1_Pe0_pUb0 [dnabound]
   modifiers: PP2A [cytoplasm] (raises the rate), dnabound_Foxo1_Pa1_Pd1_Pe1_pUb0 [dnabound]
   rate = dnabound * function_290(PP2A, cytoplasm, dnabound, dnabound_Foxo1_Pa1_Pd1_Pe1_pUb0, kdephos)
   with kdephos = 1e-06
291. conversion of cytoplasm_Foxo1_Pa1_Pd1_Pe1_pUb1 to cytoplasm_Foxo1_Pa1_Pd1_Pe0_pUb1 by PP2A: cytoplasm_Foxo1_Pa1_Pd1_Pe1_pUb1 [cytoplasm] => cytoplasm_Foxo1_Pa1_Pd1_Pe0_pUb1 [cytoplasm]
   modifiers: PP2A [cytoplasm] (raises the rate), cytoplasm_Foxo1_Pa1_Pd1_Pe1_pUb1 [cytoplasm]
   rate = cytoplasm * function_291(PP2A, cytoplasm, cytoplasm_Foxo1_Pa1_Pd1_Pe1_pUb1, kdephos)
   with kdephos = 1e-06
292. conversion of nucleus_Foxo1_Pa1_Pd1_Pe1_pUb1 to nucleus_Foxo1_Pa1_Pd1_Pe0_pUb1 by PP2A: nucleus_Foxo1_Pa1_Pd1_Pe1_pUb1 [nucleus] => nucleus_Foxo1_Pa1_Pd1_Pe0_pUb1 [nucleus]
   modifiers: PP2A [cytoplasm] (raises the rate), nucleus_Foxo1_Pa1_Pd1_Pe1_pUb1 [nucleus]
   rate = nucleus * function_292(PP2A, cytoplasm, kdephos, nucleus, nucleus_Foxo1_Pa1_Pd1_Pe1_pUb1)
   with kdephos = 1e-06
293. conversion of dnabound_Foxo1_Pa1_Pd1_Pe1_pUb1 to dnabound_Foxo1_Pa1_Pd1_Pe0_pUb1 by PP2A: dnabound_Foxo1_Pa1_Pd1_Pe1_pUb1 [dnabound] => dnabound_Foxo1_Pa1_Pd1_Pe0_pUb1 [dnabound]
   modifiers: PP2A [cytoplasm] (raises the rate), dnabound_Foxo1_Pa1_Pd1_Pe1_pUb1 [dnabound]
   rate = dnabound * function_293(PP2A, cytoplasm, dnabound, dnabound_Foxo1_Pa1_Pd1_Pe1_pUb1, kdephos)
   with kdephos = 1e-06
294. conversion of cytoplasm_Foxo1_Pa0_Pd0_Pe0_pUb0 to cytoplasm_Foxo1_Pa0_Pd0_Pe0_pUb1 by SCF: cytoplasm_Foxo1_Pa0_Pd0_Pe0_pUb0 [cytoplasm] => cytoplasm_Foxo1_Pa0_Pd0_Pe0_pUb1 [cytoplasm]
   modifiers: SCF [cytoplasm] (raises the rate), cytoplasm_Foxo1_Pa0_Pd0_Pe0_pUb0 [cytoplasm]
   rate = cytoplasm * function_294(SCF, cytoplasm, cytoplasm_Foxo1_Pa0_Pd0_Pe0_pUb0, kub)
   with kub = 1e-06
295. conversion of nucleus_Foxo1_Pa0_Pd0_Pe0_pUb0 to nucleus_Foxo1_Pa0_Pd0_Pe0_pUb1 by SCF: nucleus_Foxo1_Pa0_Pd0_Pe0_pUb0 [nucleus] => nucleus_Foxo1_Pa0_Pd0_Pe0_pUb1 [nucleus]
   modifiers: SCF [cytoplasm] (raises the rate), nucleus_Foxo1_Pa0_Pd0_Pe0_pUb0 [nucleus]
   rate = nucleus * function_295(SCF, cytoplasm, kub, nucleus, nucleus_Foxo1_Pa0_Pd0_Pe0_pUb0)
   with kub = 1e-06
296. conversion of dnabound_Foxo1_Pa0_Pd0_Pe0_pUb0 to dnabound_Foxo1_Pa0_Pd0_Pe0_pUb1 by SCF: dnabound_Foxo1_Pa0_Pd0_Pe0_pUb0 [dnabound] => dnabound_Foxo1_Pa0_Pd0_Pe0_pUb1 [dnabound]
   modifiers: SCF [cytoplasm] (raises the rate), dnabound_Foxo1_Pa0_Pd0_Pe0_pUb0 [dnabound]
   rate = dnabound * function_296(SCF, cytoplasm, dnabound, dnabound_Foxo1_Pa0_Pd0_Pe0_pUb0, kub)
   with kub = 1e-06
297. conversion of cytoplasm_Foxo1_Pa0_Pd0_Pe1_pUb0 to cytoplasm_Foxo1_Pa0_Pd0_Pe1_pUb1 by SCF: cytoplasm_Foxo1_Pa0_Pd0_Pe1_pUb0 [cytoplasm] => cytoplasm_Foxo1_Pa0_Pd0_Pe1_pUb1 [cytoplasm]
   modifiers: SCF [cytoplasm] (raises the rate), cytoplasm_Foxo1_Pa0_Pd0_Pe1_pUb0 [cytoplasm]
   rate = cytoplasm * function_297(SCF, cytoplasm, cytoplasm_Foxo1_Pa0_Pd0_Pe1_pUb0, kub)
   with kub = 1e-06
298. conversion of nucleus_Foxo1_Pa0_Pd0_Pe1_pUb0 to nucleus_Foxo1_Pa0_Pd0_Pe1_pUb1 by SCF: nucleus_Foxo1_Pa0_Pd0_Pe1_pUb0 [nucleus] => nucleus_Foxo1_Pa0_Pd0_Pe1_pUb1 [nucleus]
   modifiers: SCF [cytoplasm] (raises the rate), nucleus_Foxo1_Pa0_Pd0_Pe1_pUb0 [nucleus]
   rate = nucleus * function_298(SCF, cytoplasm, kub, nucleus, nucleus_Foxo1_Pa0_Pd0_Pe1_pUb0)
   with kub = 1e-06
299. conversion of dnabound_Foxo1_Pa0_Pd0_Pe1_pUb0 to dnabound_Foxo1_Pa0_Pd0_Pe1_pUb1 by SCF: dnabound_Foxo1_Pa0_Pd0_Pe1_pUb0 [dnabound] => dnabound_Foxo1_Pa0_Pd0_Pe1_pUb1 [dnabound]
   modifiers: SCF [cytoplasm] (raises the rate), dnabound_Foxo1_Pa0_Pd0_Pe1_pUb0 [dnabound]
   rate = dnabound * function_299(SCF, cytoplasm, dnabound, dnabound_Foxo1_Pa0_Pd0_Pe1_pUb0, kub)
   with kub = 1e-06
300. conversion of cytoplasm_Foxo1_Pa0_Pd1_Pe0_pUb0 to cytoplasm_Foxo1_Pa0_Pd1_Pe0_pUb1 by SCF: cytoplasm_Foxo1_Pa0_Pd1_Pe0_pUb0 [cytoplasm] => cytoplasm_Foxo1_Pa0_Pd1_Pe0_pUb1 [cytoplasm]
   modifiers: SCF [cytoplasm] (raises the rate), cytoplasm_Foxo1_Pa0_Pd1_Pe0_pUb0 [cytoplasm]
   rate = cytoplasm * function_300(SCF, cytoplasm, cytoplasm_Foxo1_Pa0_Pd1_Pe0_pUb0, kub)
   with kub = 2.2e-05
301. conversion of nucleus_Foxo1_Pa0_Pd1_Pe0_pUb0 to nucleus_Foxo1_Pa0_Pd1_Pe0_pUb1 by SCF: nucleus_Foxo1_Pa0_Pd1_Pe0_pUb0 [nucleus] => nucleus_Foxo1_Pa0_Pd1_Pe0_pUb1 [nucleus]
   modifiers: SCF [cytoplasm] (raises the rate), nucleus_Foxo1_Pa0_Pd1_Pe0_pUb0 [nucleus]
   rate = nucleus * function_301(SCF, cytoplasm, kub, nucleus, nucleus_Foxo1_Pa0_Pd1_Pe0_pUb0)
   with kub = 2.2e-05
302. conversion of dnabound_Foxo1_Pa0_Pd1_Pe0_pUb0 to dnabound_Foxo1_Pa0_Pd1_Pe0_pUb1 by SCF: dnabound_Foxo1_Pa0_Pd1_Pe0_pUb0 [dnabound] => dnabound_Foxo1_Pa0_Pd1_Pe0_pUb1 [dnabound]
   modifiers: SCF [cytoplasm] (raises the rate), dnabound_Foxo1_Pa0_Pd1_Pe0_pUb0 [dnabound]
   rate = dnabound * function_302(SCF, cytoplasm, dnabound, dnabound_Foxo1_Pa0_Pd1_Pe0_pUb0, kub)
   with kub = 2.2e-05
303. conversion of cytoplasm_Foxo1_Pa0_Pd1_Pe1_pUb0 to cytoplasm_Foxo1_Pa0_Pd1_Pe1_pUb1 by SCF: cytoplasm_Foxo1_Pa0_Pd1_Pe1_pUb0 [cytoplasm] => cytoplasm_Foxo1_Pa0_Pd1_Pe1_pUb1 [cytoplasm]
   modifiers: SCF [cytoplasm] (raises the rate), cytoplasm_Foxo1_Pa0_Pd1_Pe1_pUb0 [cytoplasm]
   rate = cytoplasm * function_303(SCF, cytoplasm, cytoplasm_Foxo1_Pa0_Pd1_Pe1_pUb0, kub)
   with kub = 2.2e-05
304. conversion of nucleus_Foxo1_Pa0_Pd1_Pe1_pUb0 to nucleus_Foxo1_Pa0_Pd1_Pe1_pUb1 by SCF: nucleus_Foxo1_Pa0_Pd1_Pe1_pUb0 [nucleus] => nucleus_Foxo1_Pa0_Pd1_Pe1_pUb1 [nucleus]
   modifiers: SCF [cytoplasm] (raises the rate), nucleus_Foxo1_Pa0_Pd1_Pe1_pUb0 [nucleus]
   rate = nucleus * function_304(SCF, cytoplasm, kub, nucleus, nucleus_Foxo1_Pa0_Pd1_Pe1_pUb0)
   with kub = 2.2e-05
305. conversion of dnabound_Foxo1_Pa0_Pd1_Pe1_pUb0 to dnabound_Foxo1_Pa0_Pd1_Pe1_pUb1 by SCF: dnabound_Foxo1_Pa0_Pd1_Pe1_pUb0 [dnabound] => dnabound_Foxo1_Pa0_Pd1_Pe1_pUb1 [dnabound]
   modifiers: SCF [cytoplasm] (raises the rate), dnabound_Foxo1_Pa0_Pd1_Pe1_pUb0 [dnabound]
   rate = dnabound * function_305(SCF, cytoplasm, dnabound, dnabound_Foxo1_Pa0_Pd1_Pe1_pUb0, kub)
   with kub = 2.2e-05
306. conversion of cytoplasm_Foxo1_Pa1_Pd0_Pe0_pUb0 to cytoplasm_Foxo1_Pa1_Pd0_Pe0_pUb1 by SCF: cytoplasm_Foxo1_Pa1_Pd0_Pe0_pUb0 [cytoplasm] => cytoplasm_Foxo1_Pa1_Pd0_Pe0_pUb1 [cytoplasm]
   modifiers: SCF [cytoplasm] (raises the rate), cytoplasm_Foxo1_Pa1_Pd0_Pe0_pUb0 [cytoplasm]
   rate = cytoplasm * function_306(SCF, cytoplasm, cytoplasm_Foxo1_Pa1_Pd0_Pe0_pUb0, kub)
   with kub = 3e-06
307. conversion of nucleus_Foxo1_Pa1_Pd0_Pe0_pUb0 to nucleus_Foxo1_Pa1_Pd0_Pe0_pUb1 by SCF: nucleus_Foxo1_Pa1_Pd0_Pe0_pUb0 [nucleus] => nucleus_Foxo1_Pa1_Pd0_Pe0_pUb1 [nucleus]
   modifiers: SCF [cytoplasm] (raises the rate), nucleus_Foxo1_Pa1_Pd0_Pe0_pUb0 [nucleus]
   rate = nucleus * function_307(SCF, cytoplasm, kub, nucleus, nucleus_Foxo1_Pa1_Pd0_Pe0_pUb0)
   with kub = 3e-06
308. conversion of dnabound_Foxo1_Pa1_Pd0_Pe0_pUb0 to dnabound_Foxo1_Pa1_Pd0_Pe0_pUb1 by SCF: dnabound_Foxo1_Pa1_Pd0_Pe0_pUb0 [dnabound] => dnabound_Foxo1_Pa1_Pd0_Pe0_pUb1 [dnabound]
   modifiers: SCF [cytoplasm] (raises the rate), dnabound_Foxo1_Pa1_Pd0_Pe0_pUb0 [dnabound]
   rate = dnabound * function_308(SCF, cytoplasm, dnabound, dnabound_Foxo1_Pa1_Pd0_Pe0_pUb0, kub)
   with kub = 3e-06
309. conversion of cytoplasm_Foxo1_Pa1_Pd0_Pe1_pUb0 to cytoplasm_Foxo1_Pa1_Pd0_Pe1_pUb1 by SCF: cytoplasm_Foxo1_Pa1_Pd0_Pe1_pUb0 [cytoplasm] => cytoplasm_Foxo1_Pa1_Pd0_Pe1_pUb1 [cytoplasm]
   modifiers: SCF [cytoplasm] (raises the rate), cytoplasm_Foxo1_Pa1_Pd0_Pe1_pUb0 [cytoplasm]
   rate = cytoplasm * function_309(SCF, cytoplasm, cytoplasm_Foxo1_Pa1_Pd0_Pe1_pUb0, kub)
   with kub = 3e-06
310. conversion of nucleus_Foxo1_Pa1_Pd0_Pe1_pUb0 to nucleus_Foxo1_Pa1_Pd0_Pe1_pUb1 by SCF: nucleus_Foxo1_Pa1_Pd0_Pe1_pUb0 [nucleus] => nucleus_Foxo1_Pa1_Pd0_Pe1_pUb1 [nucleus]
   modifiers: SCF [cytoplasm] (raises the rate), nucleus_Foxo1_Pa1_Pd0_Pe1_pUb0 [nucleus]
   rate = nucleus * function_310(SCF, cytoplasm, kub, nucleus, nucleus_Foxo1_Pa1_Pd0_Pe1_pUb0)
   with kub = 3e-06
311. conversion of dnabound_Foxo1_Pa1_Pd0_Pe1_pUb0 to dnabound_Foxo1_Pa1_Pd0_Pe1_pUb1 by SCF: dnabound_Foxo1_Pa1_Pd0_Pe1_pUb0 [dnabound] => dnabound_Foxo1_Pa1_Pd0_Pe1_pUb1 [dnabound]
   modifiers: SCF [cytoplasm] (raises the rate), dnabound_Foxo1_Pa1_Pd0_Pe1_pUb0 [dnabound]
   rate = dnabound * function_311(SCF, cytoplasm, dnabound, dnabound_Foxo1_Pa1_Pd0_Pe1_pUb0, kub)
   with kub = 3e-06
312. conversion of cytoplasm_Foxo1_Pa1_Pd1_Pe0_pUb0 to cytoplasm_Foxo1_Pa1_Pd1_Pe0_pUb1 by SCF: cytoplasm_Foxo1_Pa1_Pd1_Pe0_pUb0 [cytoplasm] => cytoplasm_Foxo1_Pa1_Pd1_Pe0_pUb1 [cytoplasm]
   modifiers: SCF [cytoplasm] (raises the rate), cytoplasm_Foxo1_Pa1_Pd1_Pe0_pUb0 [cytoplasm]
   rate = cytoplasm * function_312(SCF, cytoplasm, cytoplasm_Foxo1_Pa1_Pd1_Pe0_pUb0, kub)
   with kub = 6.6e-05
313. conversion of nucleus_Foxo1_Pa1_Pd1_Pe0_pUb0 to nucleus_Foxo1_Pa1_Pd1_Pe0_pUb1 by SCF: nucleus_Foxo1_Pa1_Pd1_Pe0_pUb0 [nucleus] => nucleus_Foxo1_Pa1_Pd1_Pe0_pUb1 [nucleus]
   modifiers: SCF [cytoplasm] (raises the rate), nucleus_Foxo1_Pa1_Pd1_Pe0_pUb0 [nucleus]
   rate = nucleus * function_313(SCF, cytoplasm, kub, nucleus, nucleus_Foxo1_Pa1_Pd1_Pe0_pUb0)
   with kub = 6.6e-05
314. conversion of dnabound_Foxo1_Pa1_Pd1_Pe0_pUb0 to dnabound_Foxo1_Pa1_Pd1_Pe0_pUb1 by SCF: dnabound_Foxo1_Pa1_Pd1_Pe0_pUb0 [dnabound] => dnabound_Foxo1_Pa1_Pd1_Pe0_pUb1 [dnabound]
   modifiers: SCF [cytoplasm] (raises the rate), dnabound_Foxo1_Pa1_Pd1_Pe0_pUb0 [dnabound]
   rate = dnabound * function_314(SCF, cytoplasm, dnabound, dnabound_Foxo1_Pa1_Pd1_Pe0_pUb0, kub)
   with kub = 6.6e-05
315. conversion of cytoplasm_Foxo1_Pa1_Pd1_Pe1_pUb0 to cytoplasm_Foxo1_Pa1_Pd1_Pe1_pUb1 by SCF: cytoplasm_Foxo1_Pa1_Pd1_Pe1_pUb0 [cytoplasm] => cytoplasm_Foxo1_Pa1_Pd1_Pe1_pUb1 [cytoplasm]
   modifiers: SCF [cytoplasm] (raises the rate), cytoplasm_Foxo1_Pa1_Pd1_Pe1_pUb0 [cytoplasm]
   rate = cytoplasm * function_315(SCF, cytoplasm, cytoplasm_Foxo1_Pa1_Pd1_Pe1_pUb0, kub)
   with kub = 6.6e-05
316. conversion of nucleus_Foxo1_Pa1_Pd1_Pe1_pUb0 to nucleus_Foxo1_Pa1_Pd1_Pe1_pUb1 by SCF: nucleus_Foxo1_Pa1_Pd1_Pe1_pUb0 [nucleus] => nucleus_Foxo1_Pa1_Pd1_Pe1_pUb1 [nucleus]
   modifiers: SCF [cytoplasm] (raises the rate), nucleus_Foxo1_Pa1_Pd1_Pe1_pUb0 [nucleus]
   rate = nucleus * function_316(SCF, cytoplasm, kub, nucleus, nucleus_Foxo1_Pa1_Pd1_Pe1_pUb0)
   with kub = 6.6e-05
317. conversion of dnabound_Foxo1_Pa1_Pd1_Pe1_pUb0 to dnabound_Foxo1_Pa1_Pd1_Pe1_pUb1 by SCF: dnabound_Foxo1_Pa1_Pd1_Pe1_pUb0 [dnabound] => dnabound_Foxo1_Pa1_Pd1_Pe1_pUb1 [dnabound]
   modifiers: SCF [cytoplasm] (raises the rate), dnabound_Foxo1_Pa1_Pd1_Pe1_pUb0 [dnabound]
   rate = dnabound * function_317(SCF, cytoplasm, dnabound, dnabound_Foxo1_Pa1_Pd1_Pe1_pUb0, kub)
   with kub = 6.6e-05
318. degradation of cytoplasm_Foxo1_Pa0_Pd0_Pe0_pUb1: cytoplasm_Foxo1_Pa0_Pd0_Pe0_pUb1 [cytoplasm] => degr_Foxo1 [cytoplasm]
   modifiers: Proteasome [cytoplasm] (raises the rate), cytoplasm_Foxo1_Pa0_Pd0_Pe0_pUb1 [cytoplasm]
   rate = cytoplasm * function_318(Proteasome, cytoplasm, cytoplasm_Foxo1_Pa0_Pd0_Pe0_pUb1, kdeg)
   with kdeg = 0.0001
319. degradation of cytoplasm_Foxo1_Pa0_Pd0_Pe1_pUb1: cytoplasm_Foxo1_Pa0_Pd0_Pe1_pUb1 [cytoplasm] => degr_Foxo1 [cytoplasm]
   modifiers: Proteasome [cytoplasm] (raises the rate), cytoplasm_Foxo1_Pa0_Pd0_Pe1_pUb1 [cytoplasm]
   rate = cytoplasm * function_319(Proteasome, cytoplasm, cytoplasm_Foxo1_Pa0_Pd0_Pe1_pUb1, kdeg)
   with kdeg = 0.0001
320. degradation of cytoplasm_Foxo1_Pa0_Pd1_Pe0_pUb1: cytoplasm_Foxo1_Pa0_Pd1_Pe0_pUb1 [cytoplasm] => degr_Foxo1 [cytoplasm]
   modifiers: Proteasome [cytoplasm] (raises the rate), cytoplasm_Foxo1_Pa0_Pd1_Pe0_pUb1 [cytoplasm]
   rate = cytoplasm * function_320(Proteasome, cytoplasm, cytoplasm_Foxo1_Pa0_Pd1_Pe0_pUb1, kdeg)
   with kdeg = 0.0001
321. degradation of cytoplasm_Foxo1_Pa0_Pd1_Pe1_pUb1: cytoplasm_Foxo1_Pa0_Pd1_Pe1_pUb1 [cytoplasm] => degr_Foxo1 [cytoplasm]
   modifiers: Proteasome [cytoplasm] (raises the rate), cytoplasm_Foxo1_Pa0_Pd1_Pe1_pUb1 [cytoplasm]
   rate = cytoplasm * function_321(Proteasome, cytoplasm, cytoplasm_Foxo1_Pa0_Pd1_Pe1_pUb1, kdeg)
   with kdeg = 0.0001
322. degradation of cytoplasm_Foxo1_Pa1_Pd0_Pe0_pUb1: cytoplasm_Foxo1_Pa1_Pd0_Pe0_pUb1 [cytoplasm] => degr_Foxo1 [cytoplasm]
   modifiers: Proteasome [cytoplasm] (raises the rate), cytoplasm_Foxo1_Pa1_Pd0_Pe0_pUb1 [cytoplasm]
   rate = cytoplasm * function_322(Proteasome, cytoplasm, cytoplasm_Foxo1_Pa1_Pd0_Pe0_pUb1, kdeg)
   with kdeg = 0.0001
323. degradation of cytoplasm_Foxo1_Pa1_Pd0_Pe1_pUb1: cytoplasm_Foxo1_Pa1_Pd0_Pe1_pUb1 [cytoplasm] => degr_Foxo1 [cytoplasm]
   modifiers: Proteasome [cytoplasm] (raises the rate), cytoplasm_Foxo1_Pa1_Pd0_Pe1_pUb1 [cytoplasm]
   rate = cytoplasm * function_323(Proteasome, cytoplasm, cytoplasm_Foxo1_Pa1_Pd0_Pe1_pUb1, kdeg)
   with kdeg = 0.0001
324. degradation of cytoplasm_Foxo1_Pa1_Pd1_Pe0_pUb1: cytoplasm_Foxo1_Pa1_Pd1_Pe0_pUb1 [cytoplasm] => degr_Foxo1 [cytoplasm]
   modifiers: Proteasome [cytoplasm] (raises the rate), cytoplasm_Foxo1_Pa1_Pd1_Pe0_pUb1 [cytoplasm]
   rate = cytoplasm * function_324(Proteasome, cytoplasm, cytoplasm_Foxo1_Pa1_Pd1_Pe0_pUb1, kdeg)
   with kdeg = 0.0001
325. degradation of cytoplasm_Foxo1_Pa1_Pd1_Pe1_pUb1: cytoplasm_Foxo1_Pa1_Pd1_Pe1_pUb1 [cytoplasm] => degr_Foxo1 [cytoplasm]
   modifiers: Proteasome [cytoplasm] (raises the rate), cytoplasm_Foxo1_Pa1_Pd1_Pe1_pUb1 [cytoplasm]
   rate = cytoplasm * function_325(Proteasome, cytoplasm, cytoplasm_Foxo1_Pa1_Pd1_Pe1_pUb1, kdeg)
   with kdeg = 0.0001
326. transcription of InR by dnabound_Foxo1_Pa0_Pd0_Pe0_pUb0: null [cytoplasm] => nucleus_RNA_InR [nucleus]
   modifiers: dnabound_Foxo1_Pa0_Pd0_Pe0_pUb0 [dnabound] (raises the rate)
   rate = function_326(dnabound, dnabound_Foxo1_Pa0_Pd0_Pe0_pUb0, ktranscr)
   with ktranscr = 0.24
327. transcription of SOD2 by dnabound_Foxo1_Pa0_Pd0_Pe0_pUb0: null [cytoplasm] => nucleus_RNA_SOD2 [nucleus]
   modifiers: dnabound_Foxo1_Pa0_Pd0_Pe0_pUb0 [dnabound] (raises the rate)
   rate = function_327(dnabound, dnabound_Foxo1_Pa0_Pd0_Pe0_pUb0, ktranscr)
   with ktranscr = 0.95
328. transcription of InR by dnabound_Foxo1_Pa0_Pd0_Pe0_pUb1: null [cytoplasm] => nucleus_RNA_InR [nucleus]
   modifiers: dnabound_Foxo1_Pa0_Pd0_Pe0_pUb1 [dnabound] (raises the rate)
   rate = function_328(dnabound, dnabound_Foxo1_Pa0_Pd0_Pe0_pUb1, ktranscr)
   with ktranscr = 0.24
329. transcription of SOD2 by dnabound_Foxo1_Pa0_Pd0_Pe0_pUb1: null [cytoplasm] => nucleus_RNA_SOD2 [nucleus]
   modifiers: dnabound_Foxo1_Pa0_Pd0_Pe0_pUb1 [dnabound] (raises the rate)
   rate = function_329(dnabound, dnabound_Foxo1_Pa0_Pd0_Pe0_pUb1, ktranscr)
   with ktranscr = 0.95
330. transcription of InR by dnabound_Foxo1_Pa0_Pd0_Pe1_pUb0: null [cytoplasm] => nucleus_RNA_InR [nucleus]
   modifiers: dnabound_Foxo1_Pa0_Pd0_Pe1_pUb0 [dnabound] (raises the rate)
   rate = function_330(dnabound, dnabound_Foxo1_Pa0_Pd0_Pe1_pUb0, ktranscr)
   with ktranscr = 0.24
331. transcription of SOD2 by dnabound_Foxo1_Pa0_Pd0_Pe1_pUb0: null [cytoplasm] => nucleus_RNA_SOD2 [nucleus]
   modifiers: dnabound_Foxo1_Pa0_Pd0_Pe1_pUb0 [dnabound] (raises the rate)
   rate = function_331(dnabound, dnabound_Foxo1_Pa0_Pd0_Pe1_pUb0, ktranscr)
   with ktranscr = 0.95
332. transcription of InR by dnabound_Foxo1_Pa0_Pd0_Pe1_pUb1: null [cytoplasm] => nucleus_RNA_InR [nucleus]
   modifiers: dnabound_Foxo1_Pa0_Pd0_Pe1_pUb1 [dnabound] (raises the rate)
   rate = function_332(dnabound, dnabound_Foxo1_Pa0_Pd0_Pe1_pUb1, ktranscr)
   with ktranscr = 0.24
333. transcription of SOD2 by dnabound_Foxo1_Pa0_Pd0_Pe1_pUb1: null [cytoplasm] => nucleus_RNA_SOD2 [nucleus]
   modifiers: dnabound_Foxo1_Pa0_Pd0_Pe1_pUb1 [dnabound] (raises the rate)
   rate = function_333(dnabound, dnabound_Foxo1_Pa0_Pd0_Pe1_pUb1, ktranscr)
   with ktranscr = 0.95
334. transcription of InR by dnabound_Foxo1_Pa0_Pd1_Pe0_pUb0: null [cytoplasm] => nucleus_RNA_InR [nucleus]
   modifiers: dnabound_Foxo1_Pa0_Pd1_Pe0_pUb0 [dnabound] (raises the rate)
   rate = function_334(dnabound, dnabound_Foxo1_Pa0_Pd1_Pe0_pUb0, ktranscr)
   with ktranscr = 0.24
335. transcription of SOD2 by dnabound_Foxo1_Pa0_Pd1_Pe0_pUb0: null [cytoplasm] => nucleus_RNA_SOD2 [nucleus]
   modifiers: dnabound_Foxo1_Pa0_Pd1_Pe0_pUb0 [dnabound] (raises the rate)
   rate = function_335(dnabound, dnabound_Foxo1_Pa0_Pd1_Pe0_pUb0, ktranscr)
   with ktranscr = 0.95
336. transcription of InR by dnabound_Foxo1_Pa0_Pd1_Pe0_pUb1: null [cytoplasm] => nucleus_RNA_InR [nucleus]
   modifiers: dnabound_Foxo1_Pa0_Pd1_Pe0_pUb1 [dnabound] (raises the rate)
   rate = function_336(dnabound, dnabound_Foxo1_Pa0_Pd1_Pe0_pUb1, ktranscr)
   with ktranscr = 0.24
337. transcription of SOD2 by dnabound_Foxo1_Pa0_Pd1_Pe0_pUb1: null [cytoplasm] => nucleus_RNA_SOD2 [nucleus]
   modifiers: dnabound_Foxo1_Pa0_Pd1_Pe0_pUb1 [dnabound] (raises the rate)
   rate = function_337(dnabound, dnabound_Foxo1_Pa0_Pd1_Pe0_pUb1, ktranscr)
   with ktranscr = 0.95
338. transcription of InR by dnabound_Foxo1_Pa0_Pd1_Pe1_pUb0: null [cytoplasm] => nucleus_RNA_InR [nucleus]
   modifiers: dnabound_Foxo1_Pa0_Pd1_Pe1_pUb0 [dnabound] (raises the rate)
   rate = function_338(dnabound, dnabound_Foxo1_Pa0_Pd1_Pe1_pUb0, ktranscr)
   with ktranscr = 0.24
339. transcription of SOD2 by dnabound_Foxo1_Pa0_Pd1_Pe1_pUb0: null [cytoplasm] => nucleus_RNA_SOD2 [nucleus]
   modifiers: dnabound_Foxo1_Pa0_Pd1_Pe1_pUb0 [dnabound] (raises the rate)
   rate = function_339(dnabound, dnabound_Foxo1_Pa0_Pd1_Pe1_pUb0, ktranscr)
   with ktranscr = 0.95
340. transcription of InR by dnabound_Foxo1_Pa0_Pd1_Pe1_pUb1: null [cytoplasm] => nucleus_RNA_InR [nucleus]
   modifiers: dnabound_Foxo1_Pa0_Pd1_Pe1_pUb1 [dnabound] (raises the rate)
   rate = function_340(dnabound, dnabound_Foxo1_Pa0_Pd1_Pe1_pUb1, ktranscr)
   with ktranscr = 0.24
341. transcription of SOD2 by dnabound_Foxo1_Pa0_Pd1_Pe1_pUb1: null [cytoplasm] => nucleus_RNA_SOD2 [nucleus]
   modifiers: dnabound_Foxo1_Pa0_Pd1_Pe1_pUb1 [dnabound] (raises the rate)
   rate = function_341(dnabound, dnabound_Foxo1_Pa0_Pd1_Pe1_pUb1, ktranscr)
   with ktranscr = 0.95
342. transcription of InR by dnabound_Foxo1_Pa1_Pd0_Pe0_pUb0: null [cytoplasm] => nucleus_RNA_InR [nucleus]
   modifiers: dnabound_Foxo1_Pa1_Pd0_Pe0_pUb0 [dnabound] (raises the rate)
   rate = function_342(dnabound, dnabound_Foxo1_Pa1_Pd0_Pe0_pUb0, ktranscr)
   with ktranscr = 0.24